Organism: Bos taurus
Type: enzyme
EC: 2.3.1.255
General function: Involved in peptide alpha-N-acetyltransferase activity
Specific function: In complex with NARG1, displays alpha (N-terminal) acetyltransferase activity. Without NARG1, displays epsilon (internal) acetyltransferase activity towards HIF1A, thereby promoting its degradation

## Associated metabolites
Acetyl-CoA

Protein: N-terminal acetyltransferase complex ARD1 subunit homolog A (gene ARD1A, UniProt Q2KI14, BMDBP00364, locus Xq28)